Organism: Mus musculus
Source: CellChatDB v2

Ligand -> receptor pairs (+ joins subunits):
1. E2 (made or released through Cyp19a1) -> Esr1 (non-protein signaling)
2. E2 (made or released through Cyp19a1) -> Esr2 (non-protein signaling)
3. E2 (made or released through Cyp19a1) -> Gper1 (non-protein signaling)
4. E2 (made or released through Cyp19a1) -> Nr1i2 (non-protein signaling)
5. E2 (made or released through Hsd17b1) -> Esr1 (non-protein signaling)
6. E2 (made or released through Hsd17b1) -> Esr2 (non-protein signaling)
7. E2 (made or released through Hsd17b1) -> Gper1 (non-protein signaling)
8. E2 (made or released through Hsd17b1) -> Nr1i2 (non-protein signaling)

Ligand-side genes: Cyp19a1 (Aromatase); Hsd17b1 (17-beta-hydroxysteroid dehydrogenase type 1)
Receptor genes: Esr1 (Estrogen receptor); Esr2 (Estrogen receptor beta); Gper1 (G protein-coupled estrogen receptor 1); Nr1i2 (Nuclear receptor subfamily 1 group I member 2)

Signalling family: Estradiol signalling